EFNA4
Organism: Homo sapiens
Protein name: Ephrin-A4

Ligands in cell-cell communication lists:
EPHA2 (Ephrin type-A receptor 2): listed by Baccin 2019 (via LIANA), ConnectomeDB2025, OmniPath ligrecextra; most lists have ligand and receptor the other way round; PMID 15777695, 22568954, 8755474, 10607706
EPHA4 (Ephrin type-A receptor 4): listed by Baccin 2019 (via LIANA), ConnectomeDB2025, OmniPath ligrecextra; most lists have ligand and receptor the other way round; inferred from the human pair; PMID 22568954, 19836338, 33961781, 10366629
EPHA7 (Ephrin type-A receptor 7): listed by Baccin 2019 (via LIANA), ConnectomeDB2025, OmniPath ligrecextra; most lists have ligand and receptor the other way round; inferred from the human pair; PMID 22568954, 8755474
EPHA8 (Ephrin type-A receptor 8): listed by Baccin 2019 (via LIANA), ConnectomeDB2025, OmniPath ligrecextra; most lists have ligand and receptor the other way round; inferred from the human pair; PMID 22568954, 10515610
EPHA3 (Ephrin type-A receptor 3): listed by Baccin 2019 (via LIANA), ConnectomeDB2025; most lists have ligand and receptor the other way round; inferred from the human pair; PMID 22568954
EPHA5 (Ephrin type-A receptor 5): listed by Baccin 2019 (via LIANA), ConnectomeDB2025; most lists have ligand and receptor the other way round; inferred from the human pair; PMID 22568954
EPHA6 (Ephrin type-A receptor 6): listed by Baccin 2019 (via LIANA), ConnectomeDB2025; most lists have ligand and receptor the other way round; inferred from the human pair; PMID 22568954
EFNA5 (Ephrin-A5): listed by NicheNet v1; predicted
EPHA1 (Ephrin type-A receptor 1): listed by ConnectomeDB2025; most lists have ligand and receptor the other way round; inferred from the human pair; PMID 22568954
EPHA10 (Ephrin type-A receptor 10): listed by ConnectomeDB2025; most lists have ligand and receptor the other way round; PMID 15777695
EPHB1 (Ephrin type-B receptor 1): listed by ConnectomeDB2025; inferred from the human pair; PMID 22568954
EPHB2 (Ephrin type-B receptor 2): listed by ConnectomeDB2025; inferred from the human pair; PMID 22568954
EPHB3 (Ephrin type-B receptor 3): listed by ConnectomeDB2025; inferred from the human pair; PMID 22568954
EPHB4 (Ephrin type-B receptor 4): listed by ConnectomeDB2025; inferred from the human pair; PMID 22568954
EPHB6 (Ephrin type-B receptor 6): listed by ConnectomeDB2025; inferred from the human pair; PMID 22568954